Pathway figure: Cholesterol transport in steroid biosynthesis: Role of protein-protein interactions and implications in disease states
Paper: Cholesterol transport in steroid biosynthesis: Role of protein-protein interactions and implications in disease states. Malena B. Rone, et al. Biochim Biophys Acta. ;1791(7):646-658. PMC2757135, Figure 1
Text mining of the figure suggests these Homo sapiens genes: CYP11A1, TSPO, STAR, NPC1, NPC2

Caption: Pathway 1: Cholesterol synthesized in the ER is trafficked to the Golgi apparatus where it can be targeted to the mitochondria via the PAP7 protein for steroidogenesis. Passive diffusion from the ER to the mitochondria, shown here with the corresponding cholesterol molecules present on both organelles, is another possible pathway for steroidogenic cholesterol to be transferred to the mitochondria. Pathway 2: Low density lipoprotein (LDL), containing cholesterol, binds to the LDL receptor and is trafficked through the endosomal pathway. MLN-64 assists with the transfer of cholesterol to the mitochondria from the late endosomes and lysosomes for use in steroidogenesis. NPC1 and NPC2 associate with MLN-64 for cholesterol transfer out of the lysosomes, although it is not known if this cholesterol is used for steroidogenesis. Pathway 3: Cholesterol is transferred from high density lipoprotein (HDL) to the plasma membrane by the SR-BI receptor. Hormone-sensitive lipase (HSL) converts esterified cholesterol from the plasma membrane to free cholesterol, which can be used for steroidogenesis. Pathway 4: HSL also interacts with esterified cholesterol present in the lipid droplets (LD), which converts esterified cholesterol to free cholesterol for use in steroidogenesis as well. Free cholesterol from the LD can interact with lipid-binding proteins present in the cytosol for delivery to the mitochondria.
